SCF(COI1) ubiquitin ligase complex, variant CUL2-RBX1B-ASK9
Organism: Arabidopsis thaliana
Complex Portal accession: CPX-1502
Also called: CRL1 complex; Cullin-RING Ligase 1 complex; Cullin-RING ubiquitin Ligase 1 complex; Cullin-Really Interesting New Gene E3 Ligase 1; Cullin-RING E3 ubiquitin ligase 1; SCF-COI1 ubiquitin-ligase complex
Assembly: Heterotetramer

SCF(COI1) is a member of the SCF (Skp1-Cullin-F-box) E3 ubiquitin ligase family, which catalyse the last step of ubiquitination cascade, promoting transfer of ubiquitin from an E2 enzyme to form a covalent bond with a substrate lysine. It perceives jasmonate signal and degrades Jasmonate ZIM Domain (JAZ) proteins, which repress the transcription factor MYC2 (Q39204) that binds to cis-acting elements of jasmonate response genes.

Properties: CUL2 is rigid and elongated and functions as a scaffold in the complex. ASK9 binds to the N-terminal Cullin repeat region 1 of CUL2 (CR1) and acts as an adapter recruiting the F-box protein COI1 which binds jasmonate and the substrate JAZ proteins. RBX1B binds to the C-terminal cullin-homology domain of CUL2 (CH) and recruits the E2 enzyme. N-terminal tri-helical F-box motif of COI1 binds to ASK9 via its C-terminal horseshoe-shaped solenoid domain formed by 18 tandem leucine-rich repeats (LRR). The top surface of the COI1 LRR domain has three long intra-repeat loops (loop-2, loop-12 and loop-14) that are involved in hormone and polypeptide substrate binding. The short Glu200-Val220 sequence of JAZ family protein TIFY10A (Q9LMA8) functions as the JAZ1 degron. Inositol pentakisphosphate functions as a cofactor of COI1 and potentiates jasmonate perception by the complex.

Gene Ontology: SCF ubiquitin ligase complex (GO:0019005); jasmonic acid mediated signaling pathway (GO:0009867); response to jasmonic acid (GO:0009753)

Components:
- jasmonates (CHEBI:24937), 1 copy
- zinc(2+) (CHEBI:29105), 3 copies
- COI1 (Coronatine-insensitive protein 1, UniProt O04197), 1 copy
- ASK9 (SKP1-like protein 9, UniProt Q9LSX9), 1 copy
- RBX1B (RING-box protein 1b, UniProt Q9M2B0), 1 copy
- CUL2 (Cullin-2, UniProt Q9SRZ0), 1 copy

EC: 2.3.2.27
Evidence: biological system reconstruction evidence based on inference from background scientific knowledge used in manual assertion (ECO:0005547)
References: PMID 21554755, PMID 20927106